RHEA:47696: (2R)-2-O-[alpha-D-mannopyranosyl-(1->2)-alpha-D-glucopyranosyl]-3-phospho-glycerate + H2O = (2R)-2-O-[alpha-D-mannopyranosyl-(1->2)-alpha-D-glucopyranosyl]-glycerate + phosphate

Participants:
- (2R)-2-O-[alpha-D-mannopyranosyl-(1->2)-alpha-D-glucopyranosyl]-3-phospho-glycerate [2-O-[α-D-mannopyranosyl-(1→2)-α-D-glucopyranosyl]-3-O-phosphonato-D-glycerate(3−)]: CHEBI:62602; formula C15H24O17P, charge -3; SMILES O=C([O-])[C@@H](COP(=O)([O-])[O-])O[C@H]1O[C@H](CO)[C@@H](O)[C@H](O)[C@H]1O[C@H]1O[C@H](CO)[C@@H](O)[C@H](O)[C@@H]1O
- H2O [water]: CHEBI:15377; formula H2O, charge 0; SMILES O
- (2R)-2-O-[alpha-D-mannopyranosyl-(1->2)-alpha-D-glucopyranosyl]-glycerate [2-O-[α-D-mannosyl-(1→2)-α-D-glucosyl]-D-glycerate]: CHEBI:87836; formula C15H25O14, charge -1; SMILES O=C([O-])[C@@H](CO)O[C@H]1O[C@H](CO)[C@@H](O)[C@H](O)[C@H]1O[C@H]1O[C@H](CO)[C@@H](O)[C@H](O)[C@@H]1O
- phosphate [hydrogenphosphate]: CHEBI:43474; formula HO4P, charge -2; SMILES O=P([O-])([O-])O
Reaction SMILES (left to right): O=C([O-])[C@@H](COP(=O)([O-])[O-])O[C@H]1O[C@H](CO)[C@@H](O)[C@H](O)[C@H]1O[C@H]1O[C@H](CO)[C@@H](O)[C@H](O)[C@@H]1O.[H]O[H]>>O=C([O-])[C@@H](CO)O[C@H]1O[C@H](CO)[C@@H](O)[C@H](O)[C@H]1O[C@H]1O[C@H](CO)[C@@H](O)[C@H](O)[C@@H]1O.O=P([O-])([O-])O
Status: approved, chemically balanced.
Cross-references: MetaCyc RXN-12039

Enzymes curated in Swiss-Prot (3 proteins, 3 organisms):
- Mycobacterium tuberculosis (strain ATCC 25618 / H37Rv): gpgP, Glucosyl-3-phosphoglycerate phosphatase (P9WIC7; physiological direction left-to-right; experimental; PMID:22355692)
- Petrotoga mobilis (strain DSM 10674 / SJ95): mggB, Mannosylglucosyl-3-phosphoglycerate phosphatase (A9BJC1; experimental; PMID:20061481)
- Mycobacterium tuberculosis (strain CDC 1551 / Oshkosh): gpgP, Glucosyl-3-phosphoglycerate phosphatase (P9WIC6; physiological direction left-to-right; by similarity)

Literature: PMID:22355692, PMID:20061481
